MNXR120977: reaction in the MetaNetX namespace

Reaction: 2-(phosphinatomethylidene)butanedioate + H2O = phosphinomethylmalate
Mass and charge balanced.
Compounds:
- 2-(phosphinatomethylidene)butanedioate (MNXM162516; chebi:131651), C5H4O6P, charge -3, SMILES O=C([O-])C/C(=C/[PH](=O)[O-])C(=O)[O-]
- H2O (WATER; mnx:WATER), H2O, charge 0, SMILES [H]O[H]
- phosphinomethylmalate (MNXM6384; chebi:91181), C5H6O7P, charge -3, SMILES O=C([O-])CC(O)(C[PH](=O)[O-])C(=O)[O-]

The same reaction in each source database:
- MetaCyc RXN-17527: 2-(phosphonoylmethyl)malate = 2-(phosphinatomethylidene)butanedioate + H2O
- Rhea 49508: phosphinomethylmalate = 2-(phosphinatomethylidene)butanedioate + H2O
- ModelSEED rxn43931: 2-Phosphinomethylmalate = H2O + 2-(phosphinatomethylidene)butanedioate
